MNXR168882: reaction in the MetaNetX namespace

Reaction: reduced [NADPH--hemoprotein reductase] + O2 + (22R)-hydroxycholesterol = oxidized [NADPH--hemoprotein reductase] + (22R,7alpha)-dihydroxycholesterol + H2O
Not balanced or not checked.
Compounds:
- reduced [NADPH--hemoprotein reductase] (MNXM1090405; rheaG:11964)
- O2 (MNXM735438; chebi:15379), O2, charge 0, SMILES O=O
- (22R)-hydroxycholesterol (MNXM90173; chebi:67237), C27H46O2, charge 0, SMILES CC(C)CC[C@@H](O)[C@@H](C)[C@H]1CC[C@H]2[C@@H]3CC=C4C[C@@H](O)CC[C@]4(C)[C@H]3CC[C@]12C
- oxidized [NADPH--hemoprotein reductase] (MNXM1090406; rheaG:11965)
- (22R,7alpha)-dihydroxycholesterol (MNXM146666; chebi:86145), C27H46O3, charge 0, SMILES CC(C)CC[C@@H](O)[C@@H](C)[C@H]1CC[C@H]2[C@@H]3[C@H](O)C=C4C[C@@H](O)CC[C@]4(C)[C@H]3CC[C@]12C
- H2O (WATER; mnx:WATER), H2O, charge 0, SMILES [H]O[H]

The same reaction in each source database:
- Rhea 46460: (22R)-hydroxycholesterol + reduced [NADPH--hemoprotein reductase] + O2 = (22R,7alpha)-dihydroxycholesterol + oxidized [NADPH--hemoprotein reductase] + H2O + H(+)
